Lipoprotein biosynthesis (signal peptide cleavage) in Haemophilus influenzae (strain 86-028NP)

Class: Protein modification

Member: Lipoprotein signal peptidase, gene lspA (NTHI1181), UniProt Q4QLQ6, EC 3.4.23.36
  Release of signal peptides from bacterial membrane prolipoproteins. Hydrolyzes -Xaa-Yaa-Zaa-|-(S,diacylglyceryl)Cys-, in which Xaa is hydrophobic (preferably Leu), and Yaa (Ala or Ser) and Zaa (Gly or Ala) have small, neutral side chains.
  Location: Cell inner membrane; Multi-pass membrane protein
  Function: This protein specifically catalyzes the removal of signal peptides from prolipoproteins.
  Evidence for the pathway: by sequence model
